Molecular Approaches to Screen Bioactive Compounds from Endophytic Fungi
Molecular Approaches to Screen Bioactive Compounds from Endophytic Fungi. M. Vasundhara, et al. Front Microbiol. 2016;7:1774. PMC5108243, F1

Schematic representation of biosynthetic pathway leading to taxol along with corresponding enzymes catalyzing steps in taxol biosynthesis [TS: taxadiene synthase; TAT: taxe-4(20), 11(12)-diene-5α-ol-)-acetyltransferase; DBAT: 10-deacetylbaccatin III 10-O-acetyl-transferase; BAPT: baccatin III 13–O-(3-amino-phenylpropanoyl) transferase].
